ACTR5: pathway-derived functional interactions
Reactome functional interaction network. Organism: Homo sapiens.

- ACTR5 acts on [activation] CETN2, COPS2, COPS3, COPS4, COPS5, COPS6, COPS7A, COPS7B, COPS8, CUL4A, CUL4B, DDB1, DDB2, GPS1, RAD23B, RBX1, XPC.
- ACTR5 is acted on by [expression control] TAF1.
- ACTR5 is functionally linked, without direction, to [same complex, shared input] UCHL5.
- ACTR5 is functionally linked, without direction, to [same complex] ACTB, ACTL6A, ACTR8, INO80, INO80B, INO80C, INO80D, INO80E, MCRS1, NFRKB, RUVBL1, TFPT, YY1.